Causal activity model. Organism: Mus musculus.

1. DNA-binding transcription factor activity, enabled by Klf1 [PMID 22835905]
   part of: positive regulation of gene expression (part of erythrocyte differentiation) [PMID 22835905]

2. activity of Klf1 [PMID 22835905]
   is causally upstream of or within apoptotic process [PMID 22835905]

3. DNA binding, enabled by Gata1 [PMID 22835905]

4. DNA binding, enabled by Tal1 [PMID 22835905]

Gene products: Gata1, Klf1, Tal1

Model: Lincred1 PMID:22835905